Relations of Homo sapiens LINC02112 in Comparative Toxicogenomics Database, through Pathway Commons

LINC02112 is affected by 4,4'-sulfonyldiphenol [PMID 31601247]; bisphenol A [PMID 31601247]; formaldehyde [PMID 27905399]; fulvestrant [PMID 31601247].